3-(3,7,11,15,19,23-nonamethyltetracosa-2,6,10,14,18,22-hexaenyl) -4-hydroxy-5-methoxy-benzoic acid (cpd25897) in ModelSEED biochemistry

formula C53H79O4, charge -1, mass 780.0; SMILES COc1cc(C(=O)[O-])cc(C/C=C(\C)CC/C=C(\C)CC/C=C(\C)CC/C=C(\C)CC/C=C(\C)CC/C=C(\C)CC/C=C(\C)CC/C=C(\C)CCC=C(C)C)c1O; InChIKey FDPPBYXDOXRDHA-JSGWLJPKSA-M

Synonyms: 3-methoxy-4-hydroxy-5-all-trans-nonaprenylbenzoate; 3-methoxy-4-hydroxy-5-nonaprenylbenzoate; 3-nonaprenyl-4-hydroxy-5-methoxybenzoate; 4-hydroxy-3-methoxy-5-[(2E,6E,10E,14E,18E,22E,26E,30E)-3,7,11,15,19,23,27,31,35-nonamethylhexatriaconta-2,6,10,14,18,22,26,30,34-nonaen-1-yl]benzoate; 4-hydroxy-3-methoxy-5-nonaprenylbenzoate; all-trans-3-nonaprenyl-4-hydroxy-5-methoxybenzoate; all-trans-4-hydroxy-3-methoxy-5-nonaprenylbenzoate

MetaCyc CPD-9898; ChEBI 62791

Formed in:
- S-Adenosyl-L-methionine + 3,4-dihydroxy-5-all-trans-nonaprenylbenzoate <=> S-Adenosyl-homocysteine + H+ + 3-(3,7,11,15,19,23-nonamethyltetracosa-2,6,10,14,18,22-hexaenyl) -4-hydroxy-5-methoxy-benzoic acid (rxn22116, EC 2.1.1.114)
Consumed in:
- H+ + 3-(3,7,11,15,19,23-nonamethyltetracosa-2,6,10,14,18,22-hexaenyl) -4-hydroxy-5-methoxy-benzoic acid => CO2 + 2-methoxy-6-(all-trans-nonaprenyl)phenol (rxn25480, EC 4.1.1.-)